MetaCyc pathway class: 

ModelSEED biochemistry holds 6 reactions in this class.

Broader classes: Phosphorus Compound Metabolism; Inorganic Nutrient Metabolism; Degradation/Utilization/Assimilation

Pathways whose reactions all fall in this class (3):
- 2-aminoethylphosphonate degradation I (3 reactions)
- 2-aminoethylphosphonate degradation II (2 reactions)
- 2-aminoethylphosphonate degradation III (2 reactions)